Curated chemical-gene interactions, Comparative Toxicogenomics Database
Organism: Camelus

Interactions in context:
- the compound binds to and results in decreased activity of CRYZ protein (PMID 9204392)

Compound: Nitrofurantoin (MeSH D009582)
